Pathway: iron-sulfur cluster biosynthesis
Organism: Plasmodium falciparum (isolate 3D7)

Class: Cofactor biosynthesis

Member: Iron-sulfur assembly protein IscA1, gene IscA1, UniProt O96161
  Location: Mitochondrion
  Function: Participates in iron-sulfur cluster formation (ISC) pathway for iron-sulfur (Fe-S) cluster biogenesis (PubMed:34032321). Can bind iron and [4Fe-4S] clusters (PubMed:34032321). May function as an iron chaperone (PubMed:34032321).
  Evidence for the pathway: curator inference
Member: Iron-sulfur assembly protein IscA2, gene IscA2, UniProt O97297
  Location: Mitochondrion
  Function: Participates in iron-sulfur cluster formation (ISC) pathway for iron-sulfur (Fe-S) cluster biogenesis (PubMed:34032321). Can bind and transfer [4Fe-4S] clusters to target apo-proteins (PubMed:34032321).
  Evidence for the pathway: curator inference
Member: Cysteine desulfurase IscS, gene IscS, UniProt Q8IBI5, EC 2.8.1.7
  (sulfur carrier)-H + L-cysteine => (sulfur carrier)-SH + L-alanine [RHEA:43892] PMID:34032321
  Cofactors: pyridoxal 5'-phosphate
  Location: Mitochondrion
  Function: Catalyzes sulfur activation and mobilization in iron-sulfur cluster formation (ISC) pathway for iron-sulfur (Fe-S) cluster biogenesis (PubMed:34032321). Active when in complex with a partner protein Isd11 (PubMed:34032321).
  Evidence for the pathway: curator inference
Member: Iron-sulfur cluster assembly protein IscU, gene IscU, UniProt Q8IKT4
  Cofactors: [4Fe-4S] cluster
  Location: Mitochondrion
  Function: Participates in iron-sulfur cluster formation (ISC) pathway for iron-sulfur (Fe-S) cluster biogenesis (PubMed:34032321). Plays a role of a major scaffold protein for [Fe-S] assembly; assembles [4Fe-4S] clusters directly upon interaction with the catalytic component IscS-Isd11 as part of the scaffold complex (PubMed:34032321). Can transfer [4Fe-4S] clusters to target apo-proteins (PubMed:34032321).
  Evidence for the pathway: curator inference
Member: Protein Isd11, gene Isd11, UniProt Q8IEK7
  Location: Mitochondrion
  Function: Participates in iron-sulfur cluster formation (ISC) pathway for iron-sulfur (Fe-S) cluster biogenesis (PubMed:34032321). Enhances cysteine desulfurase activity of IscS (PubMed:34032321).
  Evidence for the pathway: curator inference
Member: NifU-like scaffold protein, gene NifU, UniProt Q8I2T9
  Location: Plastid, apicoplast
  Function: Binds and transfers [4Fe-4S] iron-sulfur clusters to target proteins.
  Evidence for the pathway: curator inference
Member: Iron-sulfur cluster assembly protein SufA, gene SufA, UniProt Q8I3N6
  Location: Plastid, apicoplast
  Function: Participates in the sulfur mobilization (SUF) pathway for iron-sulfur (Fe-S) cluster biogenesis (PubMed:28695709). Involved in the pre-assembly of [4Fe-4S] clusters and their transfer to target proteins (PubMed:28695709).
  Evidence for the pathway: curator inference
Member: Iron-sulfur cluster assembly protein SufB, gene SufB, UniProt Q25799
  Function: Participates in the sulfur mobilization (SUF) pathway for iron-sulfur (Fe-S) cluster biogenesis (PubMed:28695709). As part of a complex consisting of SufB-SufC(2)-SufD, involved in assembly of [4Fe-4S] clusters (PubMed:28695709). Exhibits ATPase activity (PubMed:21722645).
  Evidence for the pathway: curator inference
Member: Iron-sulfur cluster assembly protein SufC, gene SufC, UniProt Q8ILW0, EC 3.6.1.-
  ATP + H2O => ADP + phosphate + H(+) [RHEA:13065] PMID:21722645, PMID:28695709
  Location: Plastid, apicoplast
  Evidence for the pathway: curator inference
Member: Iron-sulfur cluster assembly protein SufD, gene SufD, UniProt Q8IIW9
  Location: Plastid, apicoplast
  Function: Participates in the sulfur mobilization (SUF) pathway for iron-sulfur (Fe-S) cluster biogenesis (PubMed:28695709). As part of a complex consisting of SufB-SufC(2)-SufD, involved in assembly of [4Fe-4S] clusters (PubMed:28695709). Enhances the ATPase activity of SufC (PubMed:28695709).
  Evidence for the pathway: curator inference
Member: Cysteine desulfuration protein SufE, gene SufE, UniProt O96155
  Location: Plastid, apicoplast
  Function: Participates in sulfur mobilization (SUF) pathway for iron-sulfur (Fe-S) cluster biogenesis (PubMed:24709262). Enhances cysteine desulfurase activity of SufS (PubMed:24709262). Probably functions as a sulfur acceptor for SufS (By similarity).
  Evidence for the pathway: curator inference
Member: Cysteine desulfurase SufS, gene SufS, UniProt Q8IBT4, EC 2.8.1.7
  (sulfur carrier)-H + L-cysteine => (sulfur carrier)-SH + L-alanine [RHEA:43892] PMID:24709262
  Cofactors: pyridoxal 5'-phosphate
  Location: Plastid, apicoplast
  Evidence for the pathway: curator inference
